Compound: 1,1-Dichloroethane
KEGG compound C18247

## Properties
- Formula: C2H4Cl2
- Exact mass: 97.9690
- Mol weight: 98.96

## Reactions
- 1,1,1-Trichloroethane <=> 1,1-Dichloroethane + Hydrochloric acid (R09154, EC 1.97.1.-)
- 1,1-Dichloroethane <=> Chloroethane + Hydrochloric acid (R09155, EC 1.97.1.-)

## Pathways
- Chloroalkane and chloroalkene degradation (map00625)
- Microbial metabolism in diverse environments (map01120)

## Cross-references
- CAS: 75-34-3
- PubChem: 103061429
